Kinetic measurements of one enzymatic reaction
Streptococcus pyogenes: streptopain (EC 3.4.22.10), speB (P0C0J0). Source: Substrate specificity of the streptococcal cysteine protease (PMID 11553627).
  forward direction
  values for wildtype, pH 7.0: kcat/Km(2-Aminobenzoyl-AIKVG-3-nitrotyrosine) 1.8e+05 M^-1 s^-1

Reaction: 2-Aminobenzoyl-AIKVG-3-nitrotyrosine + H2O <-> 2-Aminobenzoyl-AIK + VG-3-nitrotyrosine (SABIO-RK)